MNXR169085: reaction in the MetaNetX namespace

Reaction: cytidine(1400) in 16S rRNA (MNXM1090379) + S-adenosyl-L-methionine (MNXM1363767) = 5-methylcytidine(1400) in 16S rRNA (MNXM1090380) + S-adenosyl-L-homocysteine (MNXM1102167)
Not balanced or not checked.
Compounds:
- cytidine(1400) in 16S rRNA (MNXM1090379; rheaG:11892)
- S-adenosyl-L-methionine (MNXM1363767; chebi:59789), C15H23N6O5S, charge 1, SMILES C[S+](CC[C@H]([NH3+])C(=O)[O-])C[C@H]1O[C@@H](N2C=NC3=C2N=CN=C3N)[C@H](O)[C@@H]1O
- 5-methylcytidine(1400) in 16S rRNA (MNXM1090380; rheaG:11893)
- S-adenosyl-L-homocysteine (MNXM1102167; chebi:57856), C14H20N6O5S, charge 0, SMILES NC1=NC=NC2=C1N=CN2[C@@H]1O[C@H](CSCC[C@H]([NH3+])C(=O)[O-])[C@@H](O)[C@H]1O

The same reaction in each source database:
- Rhea 47732: cytidine(1400) in 16S rRNA + S-adenosyl-L-methionine = 5-methylcytidine(1400) in 16S rRNA + S-adenosyl-L-homocysteine + H(+)
